One subsystem of iEcSMS35_1347, a genome-scale metabolic model of Escherichia coli SMS-3-5: 14 reactions and 13 genes.

1. S-adenosylhomocysteine nucleosidase, EC 3.2.2.9
   S-Adenosyl-L-homocysteine + H2O => Adenine + S-Ribosyl-L-homocysteine  (cytosol)
   Genes: mtnN
   Rhea 17806, 17808; KEGG R00194; MetaNetX MNXR95625

2. S-ribosylhomocysteine cleavage enzyme, EC 4.4.1.21
   S-Ribosyl-L-homocysteine => 4,5-dihydroxy-2,3-pentanedione + L-Homocysteine  (cytosol)
   Genes: luxS
   Rhea 17754, 17753; KEGG R01291; MetaNetX MNXR104026

3. 4,5-dihydroxy-2,3-pentanedione cyclization (spontaneous)
   4,5-dihydroxy-2,3-pentanedione => (2R,4S)-2-methyl-2,4-dihydroxydihydrofuran-3-one  (cytosol)
   Genes: none (spontaneous)
   Rhea 35157, 35158; MetaNetX MNXR97442

4. (2R,4S)-2-methyl-2,3,3,4-tetrahydroxytetrahydrofuran synthesis (spontaneous)
   H2O + (2R,4S)-2-methyl-2,4-dihydroxydihydrofuran-3-one => (2R,4S)-2-methyl-2,3,3,4-tetrahydroxytetrahydrofuran  (cytosol)
   Genes: none (spontaneous)
   Rhea 35161, 35162; MetaNetX MNXR101756

5. 4,5-dihydroxy-2,3-pentanedione cyclization (spontaneous)
   4,5-dihydroxy-2,3-pentanedione => H2O + 4-hydroxy-5-methyl-3(2H)-furanone  (cytosol)
   Genes: none (spontaneous)
   MetaNetX MNXR97441

6. Methionine synthase, EC 2.1.1.13
   5-Methyltetrahydrofolate + L-Homocysteine => H+ + L-Methionine + 5,6,7,8-Tetrahydrofolate  (cytosol)
   Genes: metH or metE
   Rhea 11173, 11175; KEGG R00946; MetaNetX MNXR101481

7. Methionine adenosyltransferase, EC 2.5.1.6
   ATP + H2O + L-Methionine => S-Adenosyl-L-methionine + Phosphate + Diphosphate  (cytosol)
   Genes: metK
   Rhea 21082, 21081; KEGG R00177; MetaNetX MNXR101407

8. Methionine oxidation (spontaneous)
   Hydrogen peroxide + L-Methionine => H2O + L-Methionine Sulfoxide  (cytosol)
   Genes: none (spontaneous)
   MetaNetX MNXR101479

9. L-methionine-S-oxide reductase, EC 1.8.4.14, 1.8.4.13
   L-Methionine Sulfoxide + Reduced thioredoxin => H2O + L-Methionine + Oxidized thioredoxin  (cytosol)
   Genes: (msrA and EcSMS35_2735) or (msrA and trx)
   KEGG R02025; MetaNetX MNXR101484

10. Methionine oxidation 2 (spontaneous)
   Hydrogen peroxide + L-Methionine => H2O + L-methionine-R-sulfoxide  (cytosol)
   Genes: none (spontaneous)
   MetaNetX MNXR138590

11. L-methionine-R-sulfoxide reductase, EC 1.8.4.14
   L-methionine-R-sulfoxide + Reduced thioredoxin => H2O + L-Methionine + Oxidized thioredoxin  (cytosol)
   Genes: (msrB and EcSMS35_2735) or (msrB and trx)
   KEGG R07608; MetaNetX MNXR138594

12. Homoserine O-succinyltransferase, EC 2.3.1.46
   L-Homoserine + Succinyl-CoA => CoA + O-Succinyl-L-homoserine  (cytosol)
   Genes: metA
   Rhea 22010, 22011; KEGG R01777; MetaNetX MNXR100741

13. O-succinylhomoserine lyase (L-cysteine), EC 2.5.1.48
   L-Cysteine + O-Succinyl-L-homoserine => L-Cystathionine + H+ + Succinate  (cytosol)
   Genes: metB
   Rhea 20398, 20399; KEGG R03260; MetaNetX MNXR104380

14. Cystathionine b-lyase, EC 4.4.1.8
   L-Cystathionine + H2O => L-Homocysteine + Ammonium + Pyruvate  (cytosol)
   Genes: malY or metC
   Rhea 13967, 13965; KEGG R01286; MetaNetX MNXR96469

Genes: mtnN, malY, metC, metA, metK, metH, metE, msrA, EcSMS35_2735, trx, msrB, luxS, metB

Subsystem: Methionine Metabolism